L-Amino acid (cpd11623) in ModelSEED biochemistry

formula C2H4NO2R, charge 0, mass 74.0; SMILES *[C@H]([NH3+])C(=O)[O-]

Synonyms: L-2-Amino acid; L-alpha-amino acid zwitterions; an L-alpha-amino acid; an aliphatic L-amino acid; an aromatic L-alpha-amino acid

KEGG C00151; MetaCyc Aliphatic-L-Amino-Acids; ChEBI 59869, 84824

Formed in:
- L-Alanine + 2-Oxo acid <=> Pyruvate + L-Amino acid (rxn05951, EC 2.6.1.12)
- H2O + H+ + N-Acyl-L-amino acid <=> Carboxylic acid + L-Amino acid (rxn05953, EC 3.5.1.14)
- H2O + O2 + N-Methyl-L-amino acid <=> H2O2 + Formaldehyde + L-Amino acid (rxn05954, EC 1.5.3.2)
- Ornithine + 2-Oxo acid <=> L-Glutamate5-semialdehyde + L-Amino acid (rxn05981, EC 2.6.1.13)
- L-Asparagine + 2-Oxo acid <=> 2-Oxosuccinamate + L-Amino acid (rxn05984, EC 2.6.1.14)
- (5-L-Glutamyl)-L-amino acid <=> 5-Oxoproline + L-Amino acid (rxn06472, EC 2.3.2.4)
- H2O + 2 H+ + N-Carbamoyl-L-amino acid <=> CO2 + NH3 + L-Amino acid (rxn06968, EC 3.5.1.87)
- L-Methionine + 2-Oxo acid <=> 4-methylthio 2-oxobutyrate + L-Amino acid (rxn14382, EC 2.6.1.-, 2.6.1.88)
- L-Phenylalanine + 2-Oxo acid <=> Phenylpyruvate + L-Amino acid (rxn40283)
- H2O + H+ + N-Acyl-L-amino acid <=> L-Amino acid + Carboxylates (rxn40867, EC 3.5.1.14)
- Ornithine + a 2-oxocarboxylate <=> L-Glutamate5-semialdehyde + L-Amino acid (rxn48866)
- H2O + H+ + an N-acyl-L-amino acid <=> L-Amino acid + a carboxylate (rxn48993)
- H2O + 2 H+ + an N-carbamoyl-L-alpha-amino acid <=> CO2 + NH3 + L-Amino acid (rxn49152)
- L-Asparagine + a 2-oxocarboxylate <=> 2-Oxosuccinamate + L-Amino acid (rxn49307)
- L-Alanine + a 2-oxocarboxylate <=> Pyruvate + L-Amino acid (rxn49319)
- L-Methionine + a 2-oxocarboxylate <=> 4-methylthio 2-oxobutyrate + L-Amino acid (rxn50032)
- H2O + L-Aminoacyl-L-amino acid <=> 2 L-Amino acid (rxn52722)
- H2O + Jasmonoyl-Amino-Acid-Conjugates <=> L-Amino acid + Jasmonic-Acids (rxn53242)
- H2O + H+ + an N-fatty-acyl-L-alpha-amino acid <=> Carboxylic acid + L-Amino acid (rxn53340)
- H2O + H+ + N-Acyl-L-amino acid <=> L-Amino acid + a carboxylate (rxn53651)
Consumed in:
- H2O + NAD + L-Amino acid <=> NADH + NH3 + H+ + 2-Oxo acid (rxn05948, EC 1.4.1.5)
- H2O + O2 + L-Amino acid <=> NH3 + H2O2 + 2-Oxo acid (rxn05949, EC 1.4.3.2)
- NADPH + O2 + H+ + L-Amino acid <=> H2O + NADP + N-Hydroxy-amino acid (rxn05950, EC 1.14.13.-)
- GSH + L-Amino acid <=> Cys-Gly + (5-L-Glutamyl)-L-amino acid (rxn05952, EC 2.3.2.2)
- L-Amino acid <=> D-Amino acid (rxn05955, EC 5.1.1.10)
- ATP + 2 L-Amino acid <=> ADP + Phosphate + H+ + L-Aminoacyl-L-amino acid (rxn07457, EC 6.3.2.28)
- ATP + L-Amino acid <=> ADP + Phosphate + L-Aminoacyl-L-amino acid (rxn11508, EC 6.3.2.28)
- Dehydrorabelomycin + L-Amino acid <=> CO2 + Phenanthroviridone aglycon (rxn12012)
- L-Amino acid + 10-Methylthio-2-decanoic acid <=> 2-Oxo acid + Hexahomomethionine (rxn14055, EC 2.6.1.-)
- L-Amino acid + 2-Oxo-5-methylthiopentanoic acid <=> 2-Oxo acid + Homomethionine (rxn14118, EC 2.6.1.-)
- L-Amino acid + 8-Methylthio-2-octanoic acid <=> 2-Oxo acid + Tetrahomomethionine (rxn14125, EC 2.6.1.-)
- L-Amino acid + 2-Oxo-7-methylthioheptanoic acid <=> 2-Oxo acid + Trihomomethionine (rxn14175, EC 2.6.1.-)
- L-Amino acid + 9-Methylthio-2-nonanoic acid <=> 2-Oxo acid + Pentahomomethionine (rxn14290, EC 2.6.1.-)
- L-Amino acid + 2-Oxo-6-methylthiohexanoic acid <=> 2-Oxo acid + Dihomomethionine (rxn14384, EC 2.6.1.-)
- L-Amino acid + 2-Oxo-4-phenylbutyric acid <=> 2-Oxo acid + L-Homophenylalanine (rxn40287)
- H2O + NAD + L-Amino acid <=> NADH + NH3 + H+ + a 2-oxocarboxylate (rxn48615)
- Glyoxalate + L-Amino acid <=> Glycine + 2-Oxo acid (rxn48652)
- H2O + O2 + L-Amino acid <=> NH3 + H2O2 + a 2-oxocarboxylate (rxn48858)
- 2-Oxoglutarate + L-Amino acid <=> L-Glutamate + 2-Oxo acid (rxn49148)
- ATP + L-Arginine + L-Amino acid <=> ADP + Phosphate + H+ + CPD-17546 (rxn51901)
- ATP + ACP + L-Amino acid <=> PPi + AMP + an L-alpha-aminoacyl-[ACP] (rxn53344)
- H2O + L-Amino acid + a plastoquinone <=> NH3 + a 2-oxocarboxylate + a plastoquinol (rxn53402)
- ATP + L-Amino acid + Jasmonic-Acids <=> PPi + AMP + H+ + Jasmonoyl-Amino-Acid-Conjugates (rxn53964)